Pathway figure: Resveratrol-modulated mitochondrial biogenesis in neurodegenerative diseases
Paper: Resveratrol-Mediated Regulation of Mitochondria Biogenesis-associated Pathways in Neurodegenerative Diseases: Molecular Insights and Potential Therapeutic Applications. Abdullah Shaito, et al. Curr Neuropharmacol. 2023 Apr 12;21(5). PMC10286596, F2
Candidate Homo sapiens genes, from OCR of the figure and alias matching: NAMPT, SIRT1, FOXO3, FOXO1, TERT, SIRT4, TFAM

Caption: Overview of resveratrol-modulated mitochondrial biogenesis in neurodegenerative diseases. PGC-1α: resveratrol-induced mitochondrial biogenesis in neurodegenerative disorders can take place by either SIRT1/PGC-1α/NRF-1 or SIRT1/FoxO3a/PGC-1α pathways, where resveratrol activates PGC-1α in a SIRT1-dependent manner. NRF-2: resveratrol increases NRF-2 protein levels and promotes NRF-2 nuclear translocation. SIRTs: resveratrol-activated SIRT1 can protect neurons by reducing ROS accumulation, Aβ oligomer formation, and α-synuclein accumulation. In addition, resveratrol-activated SIRT1 restores mitochondrial function by increasing PGC-1α and TFAM expression. AMPK: in neurons, resveratrol-stimulated AMPK activity requires activation by either SIRT1 or the upstream activator LKB1. Moreover, the resveratrol-activated AMPK/mitophagy pathway alleviates mitochondrial network fragmentation and dysfunction. ERRα: resveratrol enhances mitochondrial biogenesis by increasing ERRα expression and activity. TERT: resveratrol-mediated activation of TERT depends on nicotinamide phosphoribosyltransferase (NAMPT) activation, which activates SIRT4. TFAM: mitochondrial biogenesis-associated RES-elicited neuroprotection acts via the SIRT/PGC-1α signaling pathway, ultimately affecting TFAM acetylation rate. Dashed lines are for translocation.
